RHEA:62384: cyclic 2,3-diphosphoglycerate hydrolase

Enzyme classification: EC 3.1.4.61, cyclic 2,3-diphosphoglycerate hydrolase
Equation: cyclic (2R)-2,3-bisphosphoglycerate + H2O = (2R)-2,3-bisphosphoglycerate + 2 H(+)
Left side:
- cyclic (2R)-2,3-bisphosphoglycerate [cyclic 2,3-bisphospho-D-glycerate(3−)]: CHEBI:79081; formula C3H3O9P2, charge -3; SMILES O=C([O-])[C@H]1COP(=O)([O-])OP(=O)([O-])O1
- H2O [water]: CHEBI:15377; formula H2O, charge 0; SMILES O
Right side:
- (2R)-2,3-bisphosphoglycerate [2,3-bisphosphonato-D-glycerate(5−)]: CHEBI:58248; formula C3H3O10P2, charge -5; SMILES O=C([O-])[C@@H](COP(=O)([O-])[O-])OP(=O)([O-])[O-]
- 2 x H(+) [hydron]: CHEBI:15378; formula H, charge 1; SMILES [H+]
Reaction SMILES (left to right): O=C([O-])[C@H]1COP(=O)([O-])OP(=O)([O-])O1.[H]O[H]>>O=C([O-])[C@@H](COP(=O)([O-])[O-])OP(=O)([O-])[O-].[H+].[H+]
Status: approved, chemically balanced.
Cross-references: MetaCyc RXN-20988
Comment: Published in: Alebeek G, J.WM., Kreuwels, M.JJ., Keltjens, J.T. and Vogels, G.D. Methanobacterium thermoautotrophicum (strain DeltaH) contains a membrane-bound cyclic 2,3-diphosphoglycerate hydrolase. Arch. Microbiol. 161 (1994) 514–520. DOI:10.1007/BF00307773

Literature: PMID:1550819
